Regulator: CASTOR1
Type: protein
Organism: Homo sapiens
Identifier: Q8WTX7
Protein name: Cytosolic arginine sensor for mTORC1 subunit 1

Targets:
CASTOR1 is a component of CASTOR1-CASTOR2 arginine binding complex (complex). PMID 26972053
CASTOR1 is a component of CASTOR1-GATOR2 arginine binding complex (complex). PMID 26972053